Pathway: L-lysine biosynthesis via DAP pathway
Organism: Azotobacter vinelandii

Class: Amino-acid biosynthesis

Sub-pathway: (S)-tetrahydrodipicolinate from L-aspartate
Step 2 of 4: Aspartate-semialdehyde dehydrogenase, gene asd, UniProt P96198, EC 1.2.1.11
  L-aspartate 4-semialdehyde + phosphate + NADP(+) = 4-phospho-L-aspartate + NADPH + H(+) [RHEA:24284]
  Function: Catalyzes the NADPH-dependent formation of L-aspartate-semialdehyde (L-ASA) by the reductive dephosphorylation of L-aspartyl-4-phosphate.
  Evidence for the pathway: by sequence model
